Text mining of the figure suggests these Mus musculus genes: ras, oh, Mtor, Hif1a, Vhl

Caption: AE alleviates hypoxia-induced retinal angiogenesis through suppression of the HIF-1α/VEGF signaling pathway.
Paper: Aloe-emodin suppresses hypoxia-induced retinal angiogenesis via inhibition of HIF-1α/VEGF pathway. Jianming Wu, et al. Int J Biol Sci. 2016;12(11):1363-1371. PMC5118782, F7
Pathway figure: AE alleviates hypoxia-induced retinal angiogenesis through suppression of the HIF-1A/VEGF signaling pathway
